PML39 is part of the nuclear basket
GO-CAM causal activity model. Organism: Saccharomyces cerevisiae S288C.
Gene products: PML39

Other statements:
- PML39 (part of nuclear pore nuclear basket) [PMID 36857168]